EC 2.7.1.127: inositol-trisphosphate 3-kinase (BRENDA) (part 4 of 8)
Reaction: ATP + 1D-myo-inositol 1,4,5-trisphosphate = ADP + 1D-myo-inositol 1,3,4,5-tetrakisphosphate

KM:
- All potent inhibitors increases the KM-value for ATP; Gallus gallus, Rattus norvegicus [Mayr 2007]
- Michaelis-Menten kinetics; Homo sapiens [Schroeder 2013]
- 0.0002 mM for 1D-myo-inositol 1,4,5-trisphosphate (pH 7.5, 30°C, recombinant, catalytically active fragment of isoform C); Rattus norvegicus [Nalaskowski 2003]
- 0.0002 mM for 1D-myo-inositol 1,4,5-trisphosphate (recombinant catalytic/CaM binding domain, pH 7.5, 30°C); Rattus norvegicus [Mayr 2005]
- 0.0002 mM for InsP3 (recombinant enzyme IP3K-C fragment comprising calmodulin binding domain and catalytic domain); Rattus norvegicus [Mayr 2007]
- 0.0004 mM for 1D-myo-inositol 1,4,5-trisphosphate (recombinant enzyme fragment comprising calmodulin binding domain); Gallus gallus [Mayr 2007]
- 0.0004 mM for 1D-myo-inositol 1,4,5-trisphosphate (recombinant wild-type catalytic/CaM binding domain, pH 7.5, 30°C); Gallus gallus [Mayr 2005]
- 0.00047 mM for 1D-myo-inositol 1,4,5-trisphosphate (recombinant mutant K268E catalytic/CaM binding domain, pH 7.5, 30°C); Gallus gallus [Mayr 2005]
- 0.00054 mM for 1D-myo-inositol 1,4,5-trisphosphate (IP3K-A K336Q mutant); Gallus gallus [Mayr 2007]
- 0.00054 mM for 1D-myo-inositol 1,4,5-trisphosphate (recombinant mutant K272D catalytic/CaM binding domain, pH 7.5, 30°C); Gallus gallus [Mayr 2005]
- 0.00056 mM for 1D-myo-inositol 1,4,5-trisphosphate (pH 7.2, 37°C, in presence or absence of 50 nM calmodulin); Bos taurus [Wang 1995]
- 0.0006 mM for 1D-myo-inositol 1,4,5-trisphosphate (brain enzyme); Rattus norvegicus [Irvine 1986]
- 0.00076 mM for 1D-myo-inositol 1,4,5-trisphosphate (pH 7.4, 37°C); Homo sapiens [Lin 1993]
- 0.001-0.002 mM for 1D-myo-inositol 1,4,5-trisphosphate (pH 7.5, 37°C); Bos taurus [Takazawa 1989b]
- 0.0015 mM for 1D-myo-inositol 1,4,5-trisphosphate (isoform B); Homo sapiens, Rattus norvegicus [Communi 1999]
- 0.0015 mM for 1D-myo-inositol 2,4,5-trisphosphate (pH 7.5, 30°C, in absence of Ca2+/calmodulin, recombinant, catalytically active fragment of isoform C); Rattus norvegicus [Nalaskowski 2003]
- 0.0016 mM for 1D-myo-inositol 1,4,5-trisphosphate (25°C); Calyptocephallela gayi [Carrasco 1995]
- 0.0017 mM for 1D-myo-inositol 1,4,5-trisphosphate (recombinant catalytic binding domain, pH 7.5, 30°C); Rattus norvegicus [Mayr 2005]
- 0.0017 mM for InsP3 (recombinant enzyme IP3K-C fragment comprising catalytic domain); Rattus norvegicus [Mayr 2007]
- 0.002 mM for 1D-myo-inositol 1,4,5-trisphosphate (pH 7.4, 37°C, platelet enzyme); Homo sapiens [Communi 1994]
- 0.002-0.005 mM for 1D-myo-inositol 1,4,5-trisphosphate (pH 7.5, 37°C, recombinant isoenzymes A and B); Rattus norvegicus [Woodring 1997]
- 0.0021 mM for 1D-myo-inositol 1,4,5-trisphosphate (recombinant IP3K, in absence of Ca2+/calmodulin, 37°C); Rattus norvegicus [Shin 1995]
- 0.004 mM for 1D-myo-inositol 1,4,5-trisphosphate (37°C, isoform A); Homo sapiens, Rattus norvegicus [Communi 1997]
- 0.004 mM for 1D-myo-inositol 1,4,5-trisphosphate (pH 7.4); Homo sapiens [Communi 1997]
- 0.004 mM for 1D-myo-inositol 1,4,5-trisphosphate (pH 7.5); Rattus norvegicus [Communi 1997]
- 0.005 mM for 1D-myo-inositol 2,4,5-trisphosphate (pH 7.5, 30°C, in presence of 100 nM Ca2+/calmodulin, recombinant, catalytically active fragment of isoform C); Rattus norvegicus [Nalaskowski 2003]
- 0.011 mM for 1D-myo-inositol 1,4,5-trisphosphate (pH 7.5, 37°C, in absence of 2,3-bisphosphoglycerate); Rattus norvegicus [Takazawa 1990]
- 0.033 mM for ATP (pH 7.5, 30°C, in absence of Ca2+/calmodulin, recombinant, catalytically active fragment of isoform C); Rattus norvegicus [Nalaskowski 2003]
- 0.033 mM for ATP (recombinant catalytic/CaM binding domain, pH 7.5, 30°C); Rattus norvegicus [Mayr 2005]
- 0.033 mM for ATP (recombinant enzyme IP3K-C fragment comprising calmodulin binding domain and catalytic domain); Rattus norvegicus [Mayr 2007]
- 0.042 mM for ATP (recombinant catalytic domain, pH 7.5, 30°C); Rattus norvegicus [Mayr 2005]
- 0.042 mM for ATP (recombinant enzyme IP3K-C fragment comprising catalytic domain); Rattus norvegicus [Mayr 2007]
- 0.052 mM for ATP (pH 7.5, 30°C, in presence of 100 nM Ca2+/calmodulin, recombinant, catalytically active fragment of isoform C); Rattus norvegicus [Nalaskowski 2003]
- 0.074 mM for ATP (recombinant enzyme fragment comprising calmodulin binding domain); Gallus gallus [Mayr 2007]
- 0.074 mM for ATP (recombinant wild-type catalytic/CaM binding domain, pH 7.5, 30°C); Gallus gallus [Mayr 2005]
- 0.085 mM for ATP (recombinant mutant K268E catalytic/CaM binding domain, pH 7.5, 30°C); Gallus gallus [Mayr 2005]
- 0.0876 mM for ATP (37°C, recombinant IP3K); Rattus norvegicus [Shin 1995]
- 0.105 mM for ATP (IP3K-A K336Q mutant); Gallus gallus [Mayr 2007]
- 0.105 mM for ATP (recombinant mutant K272D catalytic/CaM binding domain, pH 7.5, 30°C); Gallus gallus [Mayr 2005]
- 2.5 mM for ATP (pH 7.4, 37°C, platelet enzyme); Homo sapiens [Communi 1994]

Specific activity:
- activity of ITPKA is reduced by 94-95% in H1299 knock-down cells as compared to controls; Homo sapiens [Windhorst 2009]
- high ITPKA activity can significantly reduce the concentration of the 1D-myo-inositol 1,4,5-trisphosphate signal by rapidly removing the Ca2+ releasing second messenger; Homo sapiens [Windhorst 2009]
- 0.00029 µmol/min/mg; Cavia porcellus [Kimura 1987]
- 0.00044 µmol/min/mg (mouse brain second particulate fraction); Mus musculus [Hascakova-Bartova 2004]
- 0.00072 µmol/min/mg (in absence of calmodulin); Rattus norvegicus [Biden 1987]
- 0.0008 µmol/min/mg (liver); Rattus norvegicus [Hansen 1986]
- 0.002 µmol/min/mg (brain cortex); Rattus norvegicus [Hansen 1986]
- 0.0026 µmol/min/mg (recombinant enzyme in the first particulate fraction of transfected COS-7 cells); Mus musculus [Hascakova-Bartova 2004]
- 0.0048 µmol/min/mg (37°C, isoenzyme A, rat cortical slices); Homo sapiens [Communi 1997]
- 0.283 µmol/min/mg (pH 7.4, 37°C); Homo sapiens [Lin 1993]
- 0.75-1.45 µmol/min/mg (pH 7.4, 37°C, platelet, in presence of free Ca2+ and calmodulin); Homo sapiens [Communi 1994]
- 1.4 µmol/min/mg (isoform B, in absence of the Ca2+/calmodulin complex); Rattus norvegicus [Communi 1999]
- 1.7 µmol/min/mg (pH 7.4, 37°C, purified recombinant isoenzyme A overexpressed in CHO cells); Rattus norvegicus [Communi 1997]
- 1.94 µmol/min/mg (pH 7.2, 37°C); Bos taurus [Wang 1995]
- 10-20 µmol/min/mg (pH 7.5, 37°C); Bos taurus [Takazawa 1989b]
- 14 µmol/min/mg (purified recombinant K268E catalytic/CaM binding domain); Gallus gallus [Mayr 2005]
- 15 µmol/min/mg (purified recombinant wild-type catalytic/CaM binding domain); Gallus gallus [Mayr 2005]
- 15 µmol/min/mg (recombinant enzyme fragment comprising calmodulin binding domain); Gallus gallus [Mayr 2007]
- 15.77 µmol/min/mg (pH 7.5, 37°C, recombinant isoform B); Rattus norvegicus [Woodring 1997]
- 16 µmol/min/mg (IP3K-A, K336Q mutant); Gallus gallus [Mayr 2007]
- 16 µmol/min/mg (IP3K-C, recombinant enzyme fragment comprising catalytic domain); Rattus norvegicus [Mayr 2007]
- 16 µmol/min/mg (purified catalytic binding domain); Rattus norvegicus [Mayr 2005]
- 16 µmol/min/mg (purified recombinant K272D catalytic/CaM binding domain); Gallus gallus [Mayr 2005]
- 20 µmol/min/mg (recombinant IP3K overexpressed in Escherichia coli, in absence of calmodulin); Rattus norvegicus [Shin 1995]
- 28.9 µmol/min/mg (pH 7.5, 37°C, in absence of calmodulin); Rattus norvegicus [Lee 1990]
- 3 µmol/min/mg (IP3K-C, recombinant enzyme fragment comprising calmodulin binding and catalytic domain); Rattus norvegicus [Mayr 2007]
- 3 µmol/min/mg (purified recombinant catalytic/CaM binding domain); Rattus norvegicus [Mayr 2005]
- 3.68 µmol/min/mg (pH 7.5, 37°C); Rattus norvegicus [Takazawa 1990]
- 36.32 µmol/min/mg (pH 7.5, 37°C, recombinant isoform A); Rattus norvegicus [Woodring 1997]
- 60 µmol/min/mg (pH 7.5, 37°C, in presence of calmodulin); Rattus norvegicus [Lee 1990]

Function:
- ITPKC functional polymorphism associates with Kawasaki disease susceptibility; Homo sapiens [Erneux 2016]
- an F-actin binding site is located in the N-terminal part of isozyme Itpka. The catalytic activity is located at the C-terminal end, N-terminal deletion mutants are fully active; Rattus norvegicus [Koenig 2015]
- an F-actin binding site is located in the N-terminal part of isozyme Itpkb. The catalytic activity is located at the C-terminal end, N-terminal deletion mutants are fully active; Rattus norvegicus [Koenig 2015]
- isozyme Itpkb contains an F-actin binding site at the N-terminal part; Rattus norvegicus, Homo sapiens, Mus musculus [Erneux 2016]
- neurite length is significantly decreased in cells overexpressing isozymes Itpka and Itpkb but not Itpkc or IPMK. This result does not depend on the overexpression level of any of the kinases; Rattus norvegicus [Koenig 2015]
- evolution (a member of the inositol 1,4,5-trisphosphate 3-kinases family); Mus musculus [Scoumanne 2016a]
- evolution (enzyme IP3 3-kinase 2 (IP3K2) is a member of the inositol polyphosphate kinase gene family); Drosophila melanogaster [Dean 2016]
- evolution (inositol 1,4,5-trisphosphate 3-kinase C (ITPKC) is the last identified member of the inositol 1,4,5-trisphosphate 3-kinases family which phosphorylates inositol 1,4,5-trisphosphate into inositol 1,3,4,5-tetrakisphosphate); Mus musculus [Scoumanne 2016b]
- evolution (inositol(1,4,5)trisphosphate 3-kinases (Itpks) occur in three isoenzyme forms, Itpka/b and c, in human, rat and mouse. They share a catalytic domain relatively well conserved at the C-terminal end and a quite isoenzyme specific regulatory domain at the N-terminal end of the protein); Rattus norvegicus, Homo sapiens, Mus musculus [Erneux 2016]
- malfunction (IP3K-A knockout mice exhibit deficits in some forms of hippocampus-dependent learning and synaptic plasticity, such as long-term potentiation in the dentate gyrus synapses of the hippocampus. Enzyme overexpressing mutant Tg mice show an increase in both presynaptic release probability of evoked responses, along with bigger synaptic vesicle pools, and miniature excitatory postsynaptic current amplitude, although the spine density or the expression levels of the postsynaptic density-related proteins NR2B, synaptotagmin 1, and PSD-95 are not affected. Hippocampal-dependent learning and memory tasks, including novel object recognition and radial arm maze tasks, are partially impaired in Tg mice. (R,S)-3,5-dihydroxyphenylglycine-induced metabotropic glutamate receptor long-term depression is inhibited in Tg mice and this inhibition is dependent on protein kinase C but not on the IP3 receptor. Long-term potentiation and depression dependent on N-methyl-D-aspartate receptor are marginally affected in Tg mice. The CA1 synapse of Tg mouse have greater evoked synaptic transmission efficacy in mutant mice compared too wild-type); Mus musculus [Choi 2018]
- malfunction (ITPKA depletion in mice increases the number of hippocampal spine-synapses while reducing average spine length, depletion of ITPKA reduces the length of dendritic spines of hippocampal pyramidal cells); Mus musculus [Koester 2016]
- malfunction (ITPKA depletion in mice results in altered synaptic plasticity and thus in impaired learning and memory. Stable knockdown of ITPKA in high expressing tumor cells results in decreased cell growth, colony formation and suppression of xenograft growth in immunosuppressed mice. Stable knockdown of ITPKA suppresses xenograft growth in immunosuppressed mice); Mus musculus [Windhorst 2017]
- malfunction (In transgenic mice that also express soluble hen egg lysozyme, lack of inositol 1,4,5-trisphosphate 3-kinase B converts anergy induction to deletion, mice lacking inositol 1,4,5-trisphosphate 3-kinase B have normal B cell development in the bone marrow, but reduced numbers of all splenic B cell subsets and a shift in the developmental fate toward compartments that are normally selected by strong B cell receptor signals, mature B cells lacking the enzyme fail to proliferate in response to B cell receptor stimulation but show normal responses to the TLR4 ligand LPS or agonistic Abs to CD40. At the immature stage, inositol 1,4,5-trisphosphate 3-kinase B-deficient mice possess a 60% increase in the numbers of immature B cells compared with wild type mice. Examination of splenic B cell populations in inositol 1,4,5-trisphosphate 3-kinase B-deficient/IgHEL tg mice reveals that while the total numbers of B220+ cells are relatively normal, the numbers of follicular mature B cells are increased 2.2fold, while the number of T2 and marginal zone cells are reduced 3- and 3.8fold); Mus musculus [Miller 2009]
- malfunction (Itpka-deficient mice exhibit a weak metabolic phenotype, in keeping with functional studies revealing no clear role of ITPKA in metabolic organs. Broad phenotypic screening of itpka-deficient mice, Effects of itpka deficiency on brain function, overview. Among the neurobehavioral tests analyzed, itpka-deficient mice reacted faster to a hot plate, prepulse inhibition is impaired and the accelerating rotarod test shows decreased latency of itpka deficient mice to fall. Analysis of extracerebral functions in control and itpka deficient mice reveals significantly reduced glucose, lactate, and triglyceride plasma concentrations in itpka-deficient mice. Itpka deficiency affects energy metabolism, phenotype. Reduced glucose level is measured in plasma of itpka-deficient mice); Mus musculus [Blechner 2020]
- malfunction (disruption of InsP3KB leads to impaired T cell and B cell development as well as hyperactivation of neutrophils, in InsP3KB null mice, the bone marrow granulocyte monocyte progenitor (GMP) population is expanded, and GMP cells proliferated significantly faster, neutrophil production in the bone marrow is enhanced, and the peripheral blood neutrophil count is also substantially elevated, neutrophil apoptotic death is enhanced in enzyme knock-out mice, disruption of enzyme promotes myeloid differentiation); Mus musculus [Jia 2008]
- malfunction (downregulation of ITPKA in lung adenocarcinoma cancers reduced both, tumor growth and metastasis. Re-expression of wild-type ITPKA completely restores reduced transmigration of ITPKA-depleted cells. Combined inhibition of F-actin bundling and InsP3Kinase activity should inhibit metastasis at early (adhesion, invasion) and late steps (colonization at secondary sites) of metastasis. Inhibition of cellular InsP3Kinase by BIP-4 reduces important steps in the metastatic cascade); Homo sapiens [Windhorst 2017]
- malfunction (enzyme knock-out mice show deficits of synaptic plasticity in perforant path and in hippocampal-dependent memory performances); Mus musculus [Kim 2009]
- malfunction (genetic abrogation of IP3K-A alters amygdala gene expression, particularly in genes involved in key intracellular signaling pathways and genes mediating fear- and anxiety-related behaviors. In agreement with the changes in amygdala gene expression profiles, IP3K-A knockout (KO) mice display more robust responses to aversive stimuli and spent less time in the open arms of the elevated plus maze, indicating high levels of innate fear and anxiety. Decreased excitatory and inhibitory postsynaptic current and reduced c-Fos immunoreactivity are found in the CeA of IP3K-A KO mice); Mus musculus [Chung 2016b]
- malfunction (genetic abrogation of IP3K-A alters amygdala gene expression, particularly in genes involved in key intracellular signaling pathways and genes mediating fear- and anxiety-related behaviors. In agreement with the changes in amygdala gene expression profiles, IP3K-A knockout mice display more robust responses to aversive stimuli and spend less time in the open arms of the elevated plus maze, indicating high levels of innate fear and anxiety. IP3K-A KO mice show decreased excitatory and inhibitory postsynaptic current and reduced c-Fos immunoreactivity in the central nucleus of the amygdala. Overexpression of inositol 1,4,5-trisphosphate 3-kinases isozymes consistently suppresses inositol 1,4,5-trisphosphate-evoked increases in intracellular calcium in response to an agonist, whereas deletion or inactivation of different genes elicits diverse phenotypes depending on cell type. Genetic deletion of IP3K-A produces deficits in long-term potentiation in the dentate gyrus and impairs memory performance. Deletion does not affect spatial learning in the Morris water maze. Phenotypes, overview); Mus musculus [Chung 2016a]
- malfunction (isozyme Itpka-deficient mice exhibit increased LTP in the CA1 region of the hippocampus); Mus musculus [Erneux 2016]
- malfunction (mice deficient for Itpkb have a severe defect in thymocytes differentiation and thus lack peripheral T cells); Mus musculus [Erneux 2016]
- malfunction (mice genetically-deficient for the B isoform of the inositol 1,4,5-trisphosphate 3-kinase have a severe defect in thymocytes differentiation and thus lack peripheral T cells. Mutant T cells show an increased activated/memory phenotype as well as a decreased proliferative capacity and survival, Itpkb-deficient peripheral T cells have also an increased capacity to secrete cytokines upon stimulation); Mus musculus [Pouillon 2013]
- malfunction (mutant alleles of wavy (wy), a classic locus of the fruit fly Drosophila melanogaster, map to IP3 3-kinase 2 (IP3K2). Mutations in wy disrupt wing structure in a highly specific pattern. RNAi experiments using GAL4 and GAL80ts. Gradations in the severity of the wy phenotype provide high-resolution readouts of IP3K2 function and of overall IP3 signaling are analyzed. A dominant modifier screen reveals that mutations in IP3R strongly suppress the wy phenotype, suggesting that the wy phenotype results from reduced IP4 levels, and/or excessive IP3R signaling. Potential models for how IP3K2 affects wing morphology and how mutations in IP3R dominantly suppress the wy phenotype, modeling the interactions between wavy and IP3R, overview); Drosophila melanogaster [Dean 2016]
- malfunction (neurite length is significantly decreased in cells overexpressing isozymes Itpka and Itpkb but not Itpkc or IPMK. This result does not depend on the overexpression level of any of the kinases. PC-12 cells overexpressing GFP-tagged kinase-dead mutants Itpka/b have shorter neurites than GFP control cells); Rattus norvegicus [Koenig 2015]
- malfunction (neurite length is significantly decreased in cells overexpressing isozymes Itpka and Itpkb but not Itpkc or IPMK. This result does not depend on the overexpression level of any of the kinases. PC12 cells overexpressing GFP-tagged kinase-dead mutants Itpka/b have shorter neurites than GFP control cells); Rattus norvegicus [Koenig 2015]
- malfunction (the expression of microRNA-140, termed miR-140-5p, is highly induced during chemotherapy of osteosarcoma cells accompanied by upregulated autophagy. The increased miR-140-5p expression levels upregulate anticancer drug-induced autophagy in osteosarcoma cells and ameliorate the anticancer drug-induced cell proliferation and viability decrease. miR-140-5p regulates this context-specific autophagy through its target, inositol 1,4,5-trisphosphate kinase 2 (IP3k2). miR-140-5p mediated drug-resistance in osteosarcoma cells occurs by inducing autophagy, and miRNA regulation of autophagy through modulation of IP3 signalling. IP3K2 expression and Ca2+ entry are upregulated in osteosarcoma cells following treatment with chemotherapeutic drugs); Homo sapiens [Wei 2016]
- metabolism (1D-myo-inositol 1,3,4,5-tetrakisphosphate, Ins(1,3,4,5)P4 can interact with a relatively specific Ins(1,3,4,5)P4 binding protein Rasa3, alternatively, Ins(1,3,4,5)P4 can also compete with phosphoinositides to the binding of PH domain containing proteins such as Akt, protein kinase B. In neutrophils and hematopoietic progenitors, elevated levels of Ins(1,3,4,5)P4 inhibit the recruitment of Akt at the plasma membrane, and its activation, acting as a competitor of PtdIns(3,4,5)P3 binding to its PH domain); Rattus norvegicus, Homo sapiens, Mus musculus [Erneux 2016]
- metabolism (inositol 1,4,5-trisphosphate (IP3) regulates a host of biological processes from egg activation to cell death. When IP3-specific receptors (IP3Rs) bind to IP3, they release calcium from the ER into the cytoplasm, triggering a variety of cell type- and developmental stage-specific responses. Alternatively, inositol polyphosphate kinases can phosphorylate IP3. This limits IP3R activation by reducing IP3 levels, and also generates new signaling molecules altogether. The divergent pathways draw from the same IP3 pool yet cause very different cellular responses. Controlling the relative rates of IP3R activation vs. phosphorylation of IP3 is essential for proper cell functioning. Modeling the interactions between wavy and IP3R); Drosophila melanogaster [Dean 2016]
- metabolism (isozyme IP3K-A expression is highly enriched in the central nucleus of the amygdala, which plays a pivotal role in the processing and expression of emotional phenotypes in mammals); Mus musculus [Chung 2016a]
- metabolism (main mechanisms of platelet calcium signaling implemented in the model. The model includes two main compartments: cytosol and dense tubular system (DTS). Thrombin binding to PAR1 receptor leads to phospholipase C (PLC) activation and inositol-3-phosphate (IP3) release into cytosol. IP3 binding to its receptors (IP3R) in the DTS membrane opens this channels for release of calcium that is normally contained in the DTS because of the SERCA pump action. Cytosolic IP3 is being phosphorylated by inositol triphosphate-kinase (IP3K) into IP4 that might be included in the phosphoinositide turnover. Two feedback loops: a PLC-dependent positive feedback loop and the IP3K-dependent negative loop. System modeling, overview); Homo sapiens [Balabin 2016]
- physiological function (1D-myo-inositol 1,4,5-trisphosphate is a key point in Ca2+ metabolism that promotes Ca2+ release from intracellular stores and together with 1D-myo-inositol 1,3,4,5-tetrakisphosphate regulates Ca2+ homoeostasis. In addition, 1D-myo-inositol 1,3,4,5-tetrakisphosphate is involved in immune cell development. Ca2+ and calmodulin regulate the activity of inositol(1,4,5)trisphosphate 3-kinases via direct interaction); Homo sapiens [Franco-Echevarria 2014]
- physiological function (IP3K2 function is required in the wing discs of early pupae for normal wing development. Controlling the relative rates of IP3R activation vs. phosphorylation of IP3 is essential for proper cell functioning. IP3K2 function is required in the developing wing blade during early pupal life); Drosophila melanogaster [Dean 2016]
- physiological function (Itpka and Itpkb isoforms inhibit neurite outgrowth in PC12 cells, while isozyme Itpkc does not); Rattus norvegicus [Erneux 2016]
- physiological function (among the ITPK-isoforms ITPKA is the most specialized one. In cells it is exclusively bound to F-actin resulting in cross-linking of actin filaments. ITPKA has two very distinct functions, regulating both, calcium signaling and actin dynamics. Isoform A of ITPK is an oncogene, it is involved in cancer progression, tumor growth is stimulated by the InsP3Kinase activity of ITPKA and metastasis by its actin bundling activity. ITPKA regulates actin dynamics by binding with its homodimeric N-terminal actin binding domain (ABD) to F-actin); Mus musculus [Windhorst 2017]
- physiological function (among the ITPK-isoforms ITPKA is the most specialized one. In cells it is exclusively bound to F-actin resulting in cross-linking of actin filaments. ITPKA has two very distinct functions, regulating both, calcium signaling and actin dynamics. Isoform A of ITPK is an oncogene, it is involved in cancer progression, tumor growth is stimulated by the InsP3Kinase activity of ITPKA and metastasis by its actin bundling activity. ITPKA regulates actin dynamics by binding with its homodimeric N-terminal actin binding domain (ABD) to F-actin. The bulky C-terminus, which includes the InsP3Kinase-domain, acts as spacer between actin filaments resulting in formation of loose networks of F-actin bundles. Cellular calcium signals are regulated by the InsP3Kinase activity of ITPKA. Calcium is an ubiquitous second messenger that is involved in many signal transduction pathways, including protein kinase C and CAMKII signaling. ITPKA phosphorylates the calcium-mobilizing second messenger Ins(1,4,5)P3 at 3'-position, thereby producing Ins(1,3,4,5)P4. Since the Ins(1,4,5)P3 loop binds Ins(1,4,5)P3 with high affinity, but no other InsP-isomers or phosphatidylinositol phosphates, ITPKA is a highly specialized enzyme. Ins(1,3,4,5)P4 is substantially involved in the control of Ins(1,4,5)P3-mediated calcium release. The (1,4,5)P3 phosphatase INPP5A binds Ins(1,3,4,5)P4 with tenfold higher affinity than Ins(1,4,5)P3, resulting in decreased (1,4,5)P3 dephosphorylation. Therefore, production of Ins (1,3,4,5)P4 increases half-life of Ins(1,4,5)P3, thus Ins(1,4,5)P3-mediated calcium release from the endoplasmic reticulum. Based on this property, in the absence of ITPKA calcium release is shortened and calcium-induced calcium entry abrogated. ITPKA is involved in both, the control of calcium signals and the control of dendritic spine morphology. ITPKA belongs to the invasive signature of p130Cas/ErbB2 transformed breast cancer cells showing that in different tumor entities expression of ITPKA is associated with malignancy of tumor cells. Regulation of ITPKA expression in tumor cells, overview); Homo sapiens [Windhorst 2017]
- physiological function (analysis of the roles of feedbacks through phospholipase C and inositol 1,4,5-trisphosphate 3-kinase (IP3K) by means of a computer model of calcium signal transduction in platelets); Homo sapiens [Balabin 2016]
- physiological function (cell-specific inositol phosphate signalling specifically via inositol 1,4,5-trisphosphate 3-kinase, negatively regulates organismal responses to oxidative stress. The Drosophila malpighian tubule is a key epithelial sensor for organismal oxidative stress responses, precise targeting of either gain-of-function constructs of isoforms IP3K-1 and IP3K-2, or loss-of-function constructs to only one cell type in tubule reversibly modulates survival of stress-challenged adult flies); Drosophila melanogaster [Terhzaz 2010]
- physiological function (cell-specific inositol phosphate signalling specifically via inositol 1,4,5-trisphosphate 3-kinase, negatively regulates organismal responses to oxidative stress. The Drosophila malpighian tubule is a key epithelial sensor for organismal oxidative stress responses, precise targeting of either gain-of-function constructs of isoforms IP3K-1 and IP3K-2, or loss-of-function constructs to only one cell type in tubule reversibly modulates survival of stress-challenged adult flies. In vivo, targeted isoform IP3K-1 directly increases H2O2 production, pro-apoptotic caspase-9 activity and mitochondrial membrane potential. The mitochondrial calcium load in tubule principal cells is significantly increased by isoform IP3K-1 under oxidative stress conditions, leading to apoptosis); Drosophila melanogaster [Terhzaz 2010]
- physiological function (cells positive for ITPKC in the studied tissues express either a multicilium (tracheal and bronchial epithelia, brain ependymal cells), microvilli forming a brush border (small and large intestine, and kidney proximal tubule cells) or a flagellum (spermatozoa), suggesting a role for ITPKC either in the development or the function of these specialized cellular structures); Mus musculus [Scoumanne 2016b]

References:
[Hansen 1986] Hansen, C.A.; Mah, S.; Williamson, J.R. Formation and metabolism of inositol 1,3,4,5-tetrakisphosphate in liver (1986), J. Biol. Chem., 261, 8100-8103.
[Irvine 1986] Irvine, R.F.; Letcher, A.J.; Heslop, J.P.; Berridge, M.J. The inositol tris/tetrakisphosphate pathway--demonstration of Ins(1,4,5)P3 3-kinase activity in animal tissues (1986), Nature, 320, 631-634.
[Communi 1994] Communi, D.; Vanweyenberg, V.; Erneux, C. Purification and biochemical properties of a high-molecular-mass inositol 1,4,5-trisphosphate 3-kinase isoenzyme in human platelets (1994), Biochem. J., 298, 669-673.
[Lin 1993] Lin, A.; Wallace, R.W.; Barnes, S. Purification and properties of a human platelet inositol 1,4,5-trisphosphate 3-kinase (1993), Arch. Biochem. Biophys., 303, 412-420.
[Lee 1990] Lee, S.Y.; Sim, S.S.; Kim, J.W.; Moon, K.H.; Kim, J.H.; Rhee, S.G. Purification and properties of D-myo-inositol 1,4,5-trisphosphate 3-kinase from rat brain. Susceptibility to calpain (1990), J. Biol. Chem., 265, 9434-9440.
[Takazawa 1990] Takazawa, K.; Lemos, M.; Delvaux, A.; Lejeune, C.; Dumont, J.E.; Erneux, C. Rat brain inositol 1,4,5-trisphosphate 3-kinase. Ca2(+)-sensitivity, purification and antibody production (1990), Biochem. J., 268, 213-217.
[Biden 1987] Biden, T.J.; Comte, M.; Cox, J.A.; Wollheim, C.B. Calcium-calmodulin stimulates inositol 1,4,5-trisphosphate kinase activity from insulin-secreting RINm5F cells (1987), J. Biol. Chem., 262, 9437-9440.
[Takazawa 1989b] Takazawa, K.; Passareiro, H.; Dumont, J.E.; Erneux, C. Purification of bovine brain inositol 1,4,5-trisphosphate 3-kinase. Identification of the enzyme by sodium dodecyl sulphate/polyacrylamide-gel electrophoresis (1989), Biochem. J., 261, 483-488.
[Kimura 1987] Kimura, Y.; Hirata, M.; Yamaguchi, K.; Koga, T. Activation by calmodulin of inositol-1,4,5-trisphosphate 3-kinase in guinea pig peritoneal macrophages (1987), Arch. Biochem. Biophys., 257, 363-369.
[Carrasco 1995] Carrasco, M.A.; Figueroa, S. Inositol 1,4,5-trisphosphate 3-kinase activity in frog skeletal muscle (1995), Comp. Biochem. Physiol. B, 110, 747-753.
[Shin 1995] Shin, Y.S.; Choi, G.; Choi, K.Y. Overexpression, purification and characterization of inositol 1,4,5-triphosphate 3-kinase from rat brain (1995), Mol. Cells, 5, 348-353.
[Wang 1995] Wang, X.L.; Akhtar, R.A.; Abdel-Latif, A.A. Purification and properties of D-myo-inositol 1,4,5-trisphosphate 3-kinase from bovine iris sphincter smooth muscle: effects of protein phosphorylation in vitro and in intact muscle (1995), Biochem. J., 308, 1009-1016.
[Communi 1997] Communi, D.; Vanweyenberg, V.; Erneux, C. D-myo-inositol 1,4,5-trisphosphate 3-kinase A is activated by receptor activation through a calcium:calmodulin-dependent protein kinase II phosphorylation mechanism (1997), EMBO J., 16, 1943-1952.
[Communi 1999] Communi, D.; Dewaste, V.; Erneux, C. Calcium-calmodulin-dependent protein kinase II and protein kinase C-mediated phosphorylation and activation of D-myo-inositol 1,4, 5-trisphosphate 3-kinase B in astrocytes (1999), J. Biol. Chem., 274, 14734-14742.
[Woodring 1997] Woodring, P.J.; Garrison, J.C. Expression, purification, and regulation of two isoforms of the inositol 1,4,5-trisphosphate 3-kinase (1997), J. Biol. Chem., 272, 30447-30454.
[Nalaskowski 2003] Nalaskowski, M.M.; Bertsch, U.; Fanick, W.; Stockebrand, M.C.; Schmale, H.; Mayr, G.W. Rat inositol 1,4,5-trisphosphate 3-kinase C is enzymatically specialized for basal cellular inositol trisphosphate phosphorylation and shuttles actively between nucleus and cytoplasm (2003), J. Biol. Chem., 278, 19765-19776.
[Hascakova-Bartova 2004] Hascakova-Bartova, R.; Pouillon, V.; Dewaste, V.; Moreau, C.; Jacques, C.; Banting, G.; Schurmans, S.; Erneux, C. Identification and subcellular distribution of endogenous Ins(1,4,5)P(3) 3-kinase B in mouse tissues (2004), Biochem. Biophys. Res. Commun., 323, 920-925.
[Mayr 2005] Mayr, G.W.; Windhorst, S.; Hillemeier, K. Antiproliferative plant and synthetic polyphenolics are specific inhibitors of vertebrate inositol-1,4,5-trisphosphate 3-kinases and inositol polyphosphate multikinase (2005), J. Biol. Chem., 280, 13229-13240.
[Mayr 2007] Mayr, G.W.; Windhorst, S.; Hillemeier, K. Antiproliferative plant and synthetic polyphenolics are specific inhibitors of vertebrate inositol-1,4,5-trisphosphate 3-kinases and inositol polyphosphate multikinase. [Erratum to document cited in CA143:003106] (2007), J. Biol. Chem., 282, 35424.
[Windhorst 2009] Windhorst, S.; Fliegert, R.; Blechner, C.; Mollmann, K.; Hosseini, Z.; Gunther, T.; Eiben, M.; Chang, L.; Lin, H.Y.; Fanick, W.; Schumacher, U.; Brandt, B.; Mayr, G.W. Inositol-1,4,5-trisphosphate-3-kinase-A is a new cell motility-promoting protein that increases the metastatic potential of tumour cells by two functional activities (2009), J. Biol. Chem., 285, 5541-5554.
[Miller 2009] Miller, A.T.; Beisner, D.R.; Liu, D.; Cooke, M.P. Inositol 1,4,5-trisphosphate 3-kinase B is a negative regulator of BCR signaling that controls B cell selection and tolerance induction (2009), J. Immunol., 182, 4696-4704.
[Kim 2009] Kim, I.H.; Park, S.K.; Hong, S.T.; Jo, Y.S.; Kim, E.J.; Park, E.H.; Han, S.B.; Shin, H.S.; Sun, W.; Kim, H.T.; Soderling, S.H.; Kim, H. Inositol 1,4,5-trisphosphate 3-kinase a functions as a scaffold for synaptic Rac signaling (2009), J. Neurosci., 29, 14039-14049.
[Jia 2008] Jia, Y.; Loison, F.; Hattori, H.; Li, Y.; Erneux, C.; Park, S.Y.; Gao, C.; Chai, L.; Silberstein, L.E.; Schurmans, S.; Luo, H.R. Inositol trisphosphate 3-kinase B (InsP3KB) as a physiological modulator of myelopoiesis (2008), Proc. Natl. Acad. Sci. USA, 105, 4739-4744.
[Terhzaz 2010] Terhzaz, S.; Finlayson, A.J.; Stirrat, L.; Yang, J.; Tricoire, H.; Woods, D.J.; Dow, J.A.; Davies, S.A. Cell-specific inositol 1,4,5 trisphosphate 3-kinase mediates epithelial cell apoptosis in response to oxidative stress in Drosophila (2010), Cell. Signal., 22, 737-748.
[Pouillon 2013] Pouillon, V.; Maréchal, Y.; Frippiat, C.; Erneux, C.; Schurmans, S. Inositol 1,4,5-trisphosphate 3-kinase B (Itpkb) controls survival, proliferation and cytokine production in mouse peripheral T cells (2013), Adv. Biol. Regul., 53, 39-50.
[Erneux 2016] Erneux, C.; Ghosh, S.; Koenig, S. Inositol(1,4,5)P3 3-kinase isoenzymes: catalytic properties and importance of targeting to F-actin to understand function (2016), Adv. Biol. Regul., 60, 135-143.
[Scoumanne 2016a] Scoumanne, A.; Molina-Ortiz, P.; Monteyne, D.; Perez-Morga, D.; Erneux, C.; Schurmans, S. Specific expression and function of inositol 1,4,5-trisphosphate 3-kinase C (ITPKC) in wild type and knock-out mice (2016), Adv. Biol. Regul., 62, 1-10.
[Schroeder 2013] Schroeder, D.; Rehbach, C.; Seyffarth, C.; Neuenschwander, M.; Kries, J.V.; Windhorst, S. Identification of a new membrane-permeable inhibitor against inositol-1,4,5-trisphosphate-3-kinase A (2013), Biochem. Biophys. Res. Commun., 439, 228-234.
[Franco-Echevarria 2014] Franco-Echevarria, E.; Banos-Sanz, J.I.; Monterroso, B.; Round, A.; Sanz-Aparicio, J.; Gonzalez, B. A new calmodulin-binding motif for inositol 1,4,5-trisphosphate 3-kinase regulation (2014), Biochem. J., 463, 319-328.
[Koester 2016] Koester, J.D.; Leggewie, B.; Blechner, C.; Brandt, N.; Fester, L.; Rune, G.; Schweizer, M.; Kindler, S.; Windhorst, S. Inositol-1,4,5-trisphosphate-3-kinase-A controls morphology of hippocampal dendritic spines (2016), Cell. Signal., 28, 83-90.
[Koenig 2015] Koenig, S.; Moreau, C.; Dupont, G.; Scoumanne, A.; Erneux, C. Regulation of NGF-driven neurite outgrowth by Ins(1,4,5)P3 kinase is specifically associated with the two isoenzymes Itpka and Itpkb in a model of PC12 cells (2015), FEBS J., 282, 2553-2569.
[Chung 2016a] Chung, S.; Kim, I.H.; Lee, D.; Park, K.; Kim, J.Y.; Lee, Y.K.; Kim, E.J.; Lee, H.W.; Choi, J.S.; Son, G.H.; Sun, W.; Shin, K.S.; Kim, H. The role of inositol 1,4,5-trisphosphate 3-kinase A in regulating emotional behavior and amygdala function (2016), Sci. Rep., 6, 23757.
[Scoumanne 2016b] Scoumanne, A.; Molina-Ortiz, P.; Monteyne, D.; Perez-Morga, D.; Erneux, C.; Schurmans, S. Specific expression and function of inositol 1,4,5-trisphosphate 3-kinase C (ITPKC) in wild type and knock-out mice (2016), Adv. Biol. Regul., 62, 1-10 .
[Windhorst 2017] Windhorst, S.; Song, K.; Gazdar, A.F. Inositol-1,4,5-trisphosphate 3-kinase-A (ITPKA) is frequently over-expressed and functions as an oncogene in several tumor types (2017), Biochem. Pharmacol., 137, 1-9 .
[Wei 2016] Wei, R.; Cao, G.; Deng, Z.; Su, J.; Cai, L. miR-140-5p attenuates chemotherapeutic drug-induced cell death by regulating autophagy through inositol 1,4,5-trisphosphate kinase 2 (IP3k2) in human osteosarcoma cells (2016), Biosci. Rep., 36, art:e00392 .
[Dean 2016] Dean, D.; Maroja, L.; Cottrill, S.; Bomkamp, B.; Westervelt, K.; Deitcher, D. The wavy mutation maps to the inositol 1,4,5-Trisphosphate 3-Kinase 2 (IP3K2) gene of drosophila and interacts with IP3R to affect wing development (2016), G3 (Bethesda), 6, 299-310 .
[Balabin 2016] Balabin, F.A.; Sveshnikova, A.N. Computational biology analysis of platelet signaling reveals roles of feedbacks through phospholipase C and inositol 1,4,5-trisphosphate 3-kinase in controlling amplitude and duration of calcium oscillations (2016), Mathr. Biosci., 276, 67-74 .
[Blechner 2020] Blechner, C.; Becker, L.; Fuchs, H.; Rathkolb, B.; Prehn, C.; Adler, T.; Calzada-Wack, J.; Garrett, L.; Gailus-Durner, V.; Morellini, F.; Conrad, S.; Hoelter, S.M.; Wolf, E.; Klopstock, T.; Adamski, J.; Busch, D.; de Angelis, M.H.; Schmeisser, M.J.; Windhorst, S. Physiological relevance of the neuronal isoform of inositol-1,4,5-trisphosphate 3-kinases in mice (2020), Neurosci. Lett., 735, 135206 .
[Choi 2018] Choi, B.; Lee, H.W.; Mo, S.; Kim, J.Y.; Kim, H.W.; Rhyu, I.J.; Hong, E.; Lee, Y.K.; Choi, J.S.; Kim, C.H.; Kim, H. Inositol 1,4,5-trisphosphate 3-kinase A overexpressed in mouse forebrain modulates synaptic transmission and mGluR-LTD of CA1 pyramidal neurons (2018), PLoS ONE, 13, e0193859 .
[Chung 2016b] Chung, S.; Kim, I.H.; Lee, D.; Park, K.; Kim, J.Y.; Lee, Y.K.; Kim, E.J.; Lee, H.W.; Choi, J.S.; Son, G.H.; Sun, W.; Shin, K.S.; Kim, H. The role of inositol 1,4,5-trisphosphate 3-kinase A in regulating emotional behavior and amygdala function (2016), Sci. Rep., 6, 23757 .